PREP: pathway-derived functional interactions
Reactome functional interaction network. Organism: Homo sapiens.

PREP acts on [catalysis] AVP, OXT.